# 5'-deoxy-5-fluorocytidine aminohydrolase
KEGG reaction R08221

## Equation
5'-Deoxy-5-fluorocytidine + H2O <=> 5'-Deoxy-5-fluorouridine + Ammonia

## Compounds
  H2O (C00001, H2O)
  Ammonia (C00014, NH3)
  5'-Deoxy-5-fluorouridine (C12739, C9H11FN2O5)
  5'-Deoxy-5-fluorocytidine (C16635, C9H12FN3O4)

## Substrate-product pairs
  5'-Deoxy-5-fluorouridine / 5'-Deoxy-5-fluorocytidine (RC00514)

## Pathways
  Drug metabolism - other enzymes (map00983)

## Enzymes
  3.5.4.15 guanosine deaminase (EC 3.5.4.5)

## Orthologs
  cytidine deaminase (cdd, CDA, K01489): human CDA; budding yeast CDD1; Arabidopsis CDA1, AT4G29570, AT4G29600, AT4G29610, AT4G29620, AT4G29630, AT4G29640; E. coli cdd
  cytidine deaminase (CDADC1, K28865): human CDADC1
